(3R)-4-(dimethylamino)-3-hydroxybutanoate (cpd39643) in ModelSEED biochemistry

formula C6H13NO3, charge 0; SMILES C[NH+](C)C[C@H](O)CC(=O)[O-]; InChIKey NXDDNODAJKZARA-RXMQYKEDSA-N

Synonyms: (3R)-4-(dimethylamino)-3-hydroxybutanoic acid; 3-carboxy-2-hydroxy-N,N-dimethyl-1-propanaminium; L-norcarnitine

MetaCyc CPD-24803; ChEBI 183234

Formed in:
- H+ + Carnitine + Co(I)-[quaternary-amine-specific corrinoid protein] <=> (3R)-4-(dimethylamino)-3-hydroxybutanoate + methyl-Co(III)-[quaternary-amine-specific corrinoid protein] (rxn56703)
- H+ + Carnitine + a [Co(I) quaternary-amine-specific corrinoid protein] <=> (3R)-4-(dimethylamino)-3-hydroxybutanoate + a [methyl-Co(III) quaternary-amine-specific corrinoid protein] (rxn58047)